MNXR153561: Ferrichrome reductase

Reaction: FADH2 + 6 H(+) + 2 ferrichrome = 2 deferrichrome + FAD + 2 Fe(2+)
Mass and charge balanced.

The same reaction in each source database:
- ModelSEED rxn08495 (Ferrichrome reductase; FECRMR1): 7 H+ + FADH2 + 2 Ferrichrome = FAD + 2 Fe+2 + 2 Ferrichrome minus Fe(III)
